Organism: Homo sapiens
Source: UniProt family, subfamily

Members (8):
MAP2K1, MAP2K2, MAP2K3, MAP2K4, MAP2K5, MAP2K6, MAP2K7, PBK

Category: MAP kinase kinase